A mathematical model

Compartments: C; Ca_store; EX; M; ERM

Species
- Ca_Buffer_high_aff [C]: initial 4.97219
- Ca_Buffer_high_aff_Ca [C]: initial 5.02781
- IP3R_IRBIT [C]: initial 0.01
- IP3_PH_YFP_C [C]: initial 0
- Ca_Ca_store [Ca_store]: initial 361.863
- R_M [M]: initial 15.87
- RLGbeta_M [M]: initial 0
- RL_M [M]: initial 0
- PH_YFP_C [C]: initial 0
- PH_YFP_PIP2_M [M]: initial 0
- K_C [C]: initial 100000
- KCNQ_M [M]: initial 4
- Tubby_PIP2_M [M]: initial 0
- KCNQ_PIP2_M [M]: initial 0
- K_EX [EX]: initial 0
- boundPIP2_M [M]: initial (( - 1.0 + foldPIP2) * PIP2_M)
- Ca_Buffer_low_aff_Ca [C]: initial 1.83664
- P4M_dom_C [C]: initial 0
- Ca_Fura2_C [C]: initial 0
- IP3_LibraVIII_C [C]: initial 0
- GaGDP_PLC_M [M]: initial 0
- noninactiveIP3R [ERM]: initial 1
- OxoM_conc_EX [EX]: initial 10
- GaGTP_M [M]: initial 0
- inactiveIP3R [ERM]: initial 0
- LibraVIII_C [C]: initial 0
- Gbeta_M [M]: initial 0
- Fura2_C [C]: initial 0
- DAG_M [M]: initial 13
- C1_dom_C [C]: initial 0
- G_GDP_M [M]: initial 40
- RG_GDP_M [M]: initial 0
- PI_M [M]: initial 226975
- PA_2AG_M [M]: initial 0
- Ca_C [C]: initial 0.101
- PIP2_M [M]: initial 3232
- PI4P_M [M]: initial 4540
- GaGTP_PLC_M [M]: initial 0
- Palk_C1 [C]: initial 1
- RLG_GDP_M [M]: initial 0
- Ga_GDP_M [M]: initial 0
- PLC_M [M]: initial 3.12
- IP3_C [C]: initial 0.02
- Tubby_C [C]: initial 0
- Palk_O4 [C]: initial 0
- RGbeta_M [M]: initial 0
- C1_DAG_M [M]: initial 0
- Palk_C2 [C]: initial 0
- Palk_C3 [C]: initial 0
- Ca_Buffer_low_aff [C]: initial 18.1634
- IP3R_IP3 [C]: initial 0
- oxoM_EX [EX]: initial 0
- P4M_PI4P_M [M]: initial 0
- NCS1 [C]: initial 0.927
- NCS1_Ca [C]: initial 0.073

Reactions
1. PIP2_buffering: PIP2_M [M] <=> boundPIP2_M [M]
   rate = ((Kf * PIP2_M) - (Kr * boundPIP2_M))
   with Kf = (( - 1.0 + foldPIP2) * speed_buffering) s-1, Kr = speed_buffering s-1, speed_buffering = 1000 s-1
   in M
2. G2: RL_M [M] + G_GDP_M [M] <=> RLG_GDP_M [M]
   rate = (((Kf * RL_M) * G_GDP_M) - (Kr * RLG_GDP_M))
   with Kf = KfG2 um2.s-1.molecules-1, Kr = KrG2 s-1
   in M
3. r24: Palk_C2 [C] <=> Palk_O4 [C]
   rate = ((Kf * Palk_C2) - (Kr * Palk_O4))
   with Kf = q24 s-1, Kr = q42 s-1, q24 = (7.84 * perms2pers) s-1, q42 = (3.6 * perms2pers) s-1
   in C
4. L2beta: oxoM_EX [EX] + RGbeta_M [M] <=> RLGbeta_M [M]
   rate = (((Kf * oxoM_EX) * RGbeta_M) - (Kr * RLGbeta_M))
   with Kf = KfL2 s-1.uM-1, Kr = KrL2 s-1
   in M
5. IP3R_IP3_binding: IP3_C [C] + IP3R_IRBIT [C] <=> IP3R_IP3 [C]
   rate = (((Kf * IP3_C) * IP3R_IRBIT) - (Kr * IP3R_IP3))
   with Kf = (speed_IP3_IRBIT * KD_IP3_IP3R_IRBIT) s-1.uM-1, Kr = (speed_IP3_IRBIT * KD_IP3R_IRBIT) s-1, speed_IP3_IRBIT = 1 uM-1.s-1, KD_IP3_IP3R_IRBIT = 0.1 uM, KD_IP3R_IRBIT = 0.5 uM
   in C
6. NE_RLG: RLG_GDP_M [M] <=> RLGbeta_M [M] + GaGTP_M [M]
   rate = (Kf * RLG_GDP_M)
   with Kf = 0.65 s-1
   in M
7. Oxo_appl: OxoM_conc_EX [EX] <=> oxoM_EX [EX]
   rate = ((Kf * OxoM_conc_EX) - (Kr * oxoM_EX))
   with Kf = (50.0 * (t > start) * (t < end)) s-1, Kr = (50.0 * (t > end)) s-1
   in EX
8. L1: oxoM_EX [EX] + R_M [M] <=> RL_M [M]
   rate = (((Kf * oxoM_EX) * R_M) - (Kr * RL_M))
   with Kf = KfL1 s-1.uM-1, Kr = KrL1 s-1
   in M
9. DAGPase: DAG_M [M] <=> PA_2AG_M [M]
   rate = (Kf * DAG_M)
   with Kf = 0.2 s-1
   in M
10. PH_YFP_PIP2: PIP2_M [M] + PH_YFP_C [C] <=> PH_YFP_PIP2_M [M]
   rate = (((Kf * PIP2_M) * PH_YFP_C) - (Kr * PH_YFP_PIP2_M))
   with Kf = speed_PH_PIP2 s-1.uM-1, Kr = (KD_PH_PIP2 * speed_PH_PIP2) s-1
   in M
11. PLCassoc: PLC_M [M] + GaGTP_M [M] <=> GaGTP_PLC_M [M]
   rate = (((Kf * PLC_M) * GaGTP_M) - (Kr * GaGTP_PLC_M))
   with Kf = 1 um2.s-1.molecules-1, Kr = 0 s-1
   in M
12. IP3deg_Palk: IP3_C [C] => (nothing)
   modifier: Ca_C [C]
   rate = (Kf * IP3_C)
   with Kf = (r_Palk_IP3ase * (k5P + (k3K * Ca_C * Ca_C / ((Ca_C * Ca_C) + (kdeg * kdeg))))) s-1, Kr = 0 uM.s-1, k3K = 40 s-1, r_Palk_IP3ase = 0 1, k5P = 0.005 s-1, kdeg = 0.4 uM
   in C
13. Tubby_PIP2: Tubby_C [C] + PIP2_M [M] <=> Tubby_PIP2_M [M]
   rate = (((Kf * Tubby_C) * PIP2_M) - (Kr * Tubby_PIP2_M))
   with Kf = speed_Tubby_PIP2 s-1.uM-1, Kr = (KD_Tubby_PIP2 * speed_Tubby_PIP2) s-1
   in M
14. reconstitution: Gbeta_M [M] + Ga_GDP_M [M] <=> G_GDP_M [M]
   rate = (Kf * Gbeta_M * Ga_GDP_M)
   with Kf = 1 um2.molecules-1.s-1
   in M
15. VSP: PIP2_M [M] <=> PI4P_M [M]
   rate = ((Kf * PIP2_M) - (Kr * PI4P_M))
   with Kf = (kVSP * foldPIP2) s-1, Kr = 0 s-1, kVSP = (VSPmax / (1.0 + exp((1.5 * qKT * (V - Vhalf))))) s-1, Vhalf = 0.1 V, V = (Vhold + (( - Vhold + Vstep) * (t > VSP_start) * (t < VSP_end))) V, VSPmax = 0 s-1, qKT = -40.5898 A.s3.kg-1.m-2, VSP_end = 42 s, Vstep = 0.1 V, Vhold = -0.06 V, VSP_start = 40 s
   in M
16. r12: Palk_C1 [C] <=> Palk_C2 [C]
   modifier: IP3_C [C]
   rate = ((Kf * Palk_C1) - (Kr * Palk_C2))
   with Kf = (q12 * perms2pers) s-1, Kr = (q21 * perms2pers) s-1, q12 = 0.74 1, q21 = ((VP21 / (1.0 + (kp21 * (IP3_nM ^ 3.0)))) + bp21) 1, VP21 = 0.0949 1, IP3_nM = (IP3_C * uM2nM) 1, bp21 = 0.11 1, kp21 = 5e-10 1
   in C
17. PIP2hydr: PIP2_M [M] <=> IP3_C [C] + DAG_M [M]
   modifier: GaGTP_PLC_M [M] (raises the rate)
   rate = (PIP2_M * (PLC_basal + (K_plc * foldPIP2 * GaGTP_PLC_M)))
   in M
18. GTPase_GaP: GaGTP_PLC_M [M] <=> GaGDP_PLC_M [M]
   rate = (15.0 * GaGTP_PLC_M)
   in M
19. Cabind_Fura2: Ca_C [C] + Fura2_C [C] <=> Ca_Fura2_C [C]
   rate = (((Kf * Ca_C) * Fura2_C) - (Kr * Ca_Fura2_C))
   with Kf = speed_Ca_Fura2 s-1.uM-1, Kr = (speed_Ca_Fura2 * kd_Fura2) s-1, speed_Ca_Fura2 = 10 uM-1.s-1, kd_Fura2 = 0.145 uM
   in C
20. h_reaction_IP3Rinactivation: noninactiveIP3R [ERM] <=> inactiveIP3R [ERM]
   modifier: Ca_C [C]
   rate = - ((KD_inh_Ca_IP3R - ((Ca_C + KD_inh_Ca_IP3R) * h)) * Kon_Ca_IP3R)
   with KD_inh_Ca_IP3R = 0.2 uM, Kon_Ca_IP3R = 2.7 molecules.s-1.um-2.uM-1
   in ERM
21. PIP5K_5Pase: PI4P_M [M] <=> PIP2_M [M]
   rate = ((Kf * PI4P_M) - (Kr * PIP2_M))
   with Kf = (foldPIP2 * k5K_rest) s-1, Kr = (0.028 * foldPIP2) s-1, k5K_rest = 0.02 s-1
   in M
22. IP3_LibraVIII: IP3_C [C] + LibraVIII_C [C] <=> IP3_LibraVIII_C [C]
   rate = (((Kf * IP3_C) * LibraVIII_C) - (Kr * IP3_LibraVIII_C))
   with Kf = speed_LibraVIII s-1.uM-1, Kr = (speed_LibraVIII * KD_LibraVIII) s-1, speed_LibraVIII = 1 uM-1.s-1, KD_LibraVIII = 0.5 uM
   in C
23. C1bindDAG: DAG_M [M] + C1_dom_C [C] <=> C1_DAG_M [M]
   rate = (((Kf * DAG_M) * C1_dom_C) - (Kr * C1_DAG_M))
   with Kf = speed_DAG_C1 s-1.uM-1, Kr = (KD_DAG_C1 * speed_DAG_C1) s-1
   in M
24. IP3Pase_KVH: IP3_C [C] => (nothing)
   rate = (K_IP3ase * IP3_C)
   with K_IP3ase = (0.13 * r_FDH_IP3ase) s-1, r_FDH_IP3ase = 1 s-1
   in C
25. G2beta: RL_M [M] + Gbeta_M [M] <=> RLGbeta_M [M]
   rate = (((Kf * RL_M) * Gbeta_M) - (Kr * RLGbeta_M))
   with Kf = KfG2 um2.s-1.molecules-1, Kr = KrG2 s-1
   in M
26. PLC_on_PI4P: PI4P_M [M] <=> DAG_M [M]
   modifier: GaGTP_PLC_M [M] (raises the rate)
   rate = (PI4P_M * PLC_efficiency_PIP * (PLC_basal + (GaGTP_PLC_M * K_plc)))
   with PLC_efficiency_PIP = 1 1
   in M
27. L2: oxoM_EX [EX] + RG_GDP_M [M] <=> RLG_GDP_M [M]
   rate = (((Kf * oxoM_EX) * RG_GDP_M) - (Kr * RLG_GDP_M))
   with Kf = KfL2 s-1.uM-1, Kr = KrL2 s-1
   in M
28. PI4K: PI_M [M] <=> PI4P_M [M]
   rate = ((Kf * PI_M) - (Kr * PI4P_M))
   with Kf = (foldPIP2 * K4_rest) s-1, Kr = 0 s-1, K4_rest = 0.0008 s-1
   in M
29. Ca_Buffering_low_aff: Ca_Buffer_low_aff [C] + Ca_C [C] <=> Ca_Buffer_low_aff_Ca [C]
   rate = (((Kf * Ca_Buffer_low_aff) * Ca_C) - (Kr * Ca_Buffer_low_aff_Ca))
   with Kf = speed_Ca_Buffer_low_aff s-1.uM-1, Kr = (speed_Ca_Buffer_low_aff * KD_Ca_Buffer_low_aff) s-1, speed_Ca_Buffer_low_aff = 10 s-1.uM-1, KD_Ca_Buffer_low_aff = 1 uM
   in C
30. G1: G_GDP_M [M] + R_M [M] <=> RG_GDP_M [M]
   rate = (((Kf * G_GDP_M) * R_M) - (Kr * RG_GDP_M))
   with Kf = KfG1 um2.s-1.molecules-1, Kr = KrG1 s-1
   in M
31. NE_RG: RG_GDP_M [M] <=> GaGTP_M [M] + RGbeta_M [M]
   rate = ((Kf * RG_GDP_M) - ((Kr * GaGTP_M) * RGbeta_M))
   with Kf = 1.5e-05 s-1, Kr = 0 um2.s-1.molecules-1
   in M
32. NE_G: G_GDP_M [M] <=> Gbeta_M [M] + GaGTP_M [M]
   rate = ((Kf * G_GDP_M) - ((Kr * Gbeta_M) * GaGTP_M))
   with Kf = 1.5e-05 s-1, Kr = 0 um2.s-1.molecules-1
   in M
33. PI4Pase: PI4P_M [M] <=> PI_M [M]
   rate = ((Kf * PI4P_M) - (Kr * PI_M))
   with Kf = 0.12 s-1, Kr = 0 s-1
   in M
34. P4M_bind_PI4P: P4M_dom_C [C] + PI4P_M [M] <=> P4M_PI4P_M [M]
   rate = (((Kf * P4M_dom_C) * PI4P_M) - (Kr * P4M_PI4P_M))
   with Kf = speed_P4M_PI4P s-1.uM-1, Kr = (KD_P4M_PI4P * speed_P4M_PI4P) s-1, speed_P4M_PI4P = 1 s-1.uM-1, KD_P4M_PI4P = 1.5 uM
   in M
35. Ca_Buffering_high_aff: Ca_Buffer_high_aff [C] + Ca_C [C] <=> Ca_Buffer_high_aff_Ca [C]
   rate = (((Kf * Ca_Buffer_high_aff) * Ca_C) - (Kr * Ca_Buffer_high_aff_Ca))
   with Kf = speed_Ca_high_aff s-1.uM-1, Kr = (speed_Ca_high_aff * KD_Ca_high_aff) s-1, speed_Ca_high_aff = 10 s-1.uM-1, KD_Ca_high_aff = 0.1 uM
   in C
36. r23: Palk_C2 [C] <=> Palk_C3 [C]
   modifiers: IP3_C [C], Ca_C [C]
   rate = ((Kf * Palk_C2) - (Kr * Palk_C3))
   with Kf = (q23 * perms2pers) s-1, Kr = (q32 * perms2pers) s-1, q23 = (alpha23 * p23 * P23) 1, q32 = (alpha32 * p32 * P32) 1, p32 = (((V32 / ((k32 ^ 3.0) + (Ca_nM ^ 3.0))) + b32) * ((Vm32 * (Ca_nM ^ 7.0) / ((km32 ^ 7.0) + (Ca_nM ^ 7.0))) + bm32)) 1, P32 = ((VP32 * (IP3_nM ^ 3.0) / (1.0 + (kp32 * (IP3_nM ^ 3.0)))) + bp32) 1, alpha32 = 50 1, VP32 = 3e-12 1, IP3_nM = (ip3_Palk_scale_factor * IP3_C * uM2nM) 1, bp32 = 0 1, kp32 = 1.5e-10 1, b32 = 0.005 1, km32 = 150 1, V32 = 7e+06 1, bm32 = 0.03 1, k32 = 520 1, Ca_nM = (Ca_C * uM2nM) 1, Vm32 = 1.06 1, p23 = (a23 - (((V23 / ((k23 ^ 2.0) + (Ca_nM ^ 2.0))) + b23) * ((Vm23 * (Ca_nM ^ 5.0) / ((km23 ^ 5.0) + (Ca_nM ^ 5.0))) + bm23))) 1, P23 = ((VP23 / (1.0 + (kp23 * (IP3_nM ^ 3.0)))) + bp23) 1, alpha23 = 1000 1, bp23 = 0.001 1, VP23 = 0.162 1, kp23 = 5e-09 1, Vm23 = 0.3545 1, km23 = 72 1, b23 = 2.2 1, bm23 = 0.042 1, a23 = 0.977517 1, V23 = 1.08e-06 1, k23 = 2000 1, ip3_Palk_scale_factor = 1 1
   in C
37. PLCdiss: GaGDP_PLC_M [M] <=> PLC_M [M] + Ga_GDP_M [M]
   rate = ((Kf * GaGDP_PLC_M) - ((Kr * PLC_M) * Ga_GDP_M))
   with Kf = 0.71 s-1, Kr = 0 um2.s-1.molecules-1
   in M
38. GTPase_Ga: GaGTP_M [M] <=> Ga_GDP_M [M]
   rate = (Kf * GaGTP_M)
   with Kf = 0.026 s-1
   in M
39. PH_YFP_IP3: PH_YFP_C [C] + IP3_C [C] <=> IP3_PH_YFP_C [C]
   rate = (((Kf * PH_YFP_C) * IP3_C) - (Kr * IP3_PH_YFP_C))
   with Kf = speed_PH_IP3 s-1.uM-1, Kr = (KD_PH_IP3 * speed_PH_IP3) s-1
   in C
40. PIP2bindKCNQ: KCNQ_M [M] + PIP2_M [M] <=> KCNQ_PIP2_M [M]
   rate = ((Kf * PIP2_M * KCNQ_M) - (Kr * KCNQ_PIP2_M))
   with Kr = (KD_PIP2_KCNQ * Kf) s-1, Kf = speed_PIP2_KCNQ um2.molecules-1.s-1, KD_PIP2_KCNQ = KA_PIP2_KCNQ molecules.um-2, KA_PIP2_KCNQ = 2000 molecules.um-2, speed_PIP2_KCNQ = 0.05 um2.molecules-1.s-1
   in M
41. NE_GaP: GaGDP_PLC_M [M] <=> GaGTP_PLC_M [M]
   rate = (4.7 * GaGDP_PLC_M)
   in M
42. G1beta: Gbeta_M [M] + R_M [M] <=> RGbeta_M [M]
   rate = (((Kf * Gbeta_M) * R_M) - (Kr * RGbeta_M))
   with Kf = KfG1 um2.s-1.molecules-1, Kr = KrG1 s-1
   in M
43. NCS1_Ca_binding: NCS1 [C] <=> NCS1_Ca [C]
   modifier: Ca_C [C]
   rate = ((pow((Ca_C / (Ca_C + KD_NCS1)),2.0) * NCS1) - (Kr * NCS1_Ca))
   with KD_NCS1 = 0.44 uM, Kr = (speed_NCS1 * KD_NCS1) s-1, speed_NCS1 = 1 s-1.uM-1
   in C
44. SERCA_Palk: Ca_C [C] <=> Ca_Ca_store [Ca_store]
   rate = (Palk_Vserca * r_Palk * (Ca_C ^ 2.0) / ((Kserca ^ 2.0) + (Ca_C ^ 2.0)))
   with Palk_Vserca = 1e-12 uM.um.s-1, Kserca = 0.4 uM
   in ERM
45. leak_Palk: Ca_C [C] <=> Ca_Ca_store [Ca_store]
   rate = - (r_Palk * Palk_ker * (Ca_Ca_store - Ca_C))
   with Palk_ker = 0.0001554 um.s-1
   in ERM
46. SERCA_flux_KVH: Ca_C [C] <=> Ca_Ca_store [Ca_store]
   rate = (r_KVH * vP * (Ca_C ^ 2.0) / ((kP ^ 2.0) + (Ca_C ^ 2.0)))
   with kP = 1.3 uM, vP = 1 uM.um.s-1
   in ERM
47. IP3R_flux_KVH: Ca_C [C] <=> Ca_Ca_store [Ca_store]
   modifiers: IP3R_IP3 [C], IP3R_IRBIT [C], IP3_C [C]
   rate = - (r_KVH * Jmax2 * pow((IP3R_IP3 / (IP3R_IP3 + IP3R_IRBIT)),4.0) * (1.0 - (Ca_C / Ca_Ca_store)) * pow((h * IP3_C * Ca_C / (IP3_C + KD_IP3_IP3R) / (Ca_C + KD_act_Ca_IP3R)),3.0))
   with Jmax2 = 80 uM.um.s-1, r_KVH = 1
   in ERM
48. KCNQ2/3: K_EX [EX] <=> K_C [C]
   modifier: KCNQ_PIP2_M [M]
   rate = 0.0
   with carrierValence = 1 1, Popen = 0.5 1, surface = 1500 um2, drivingf = 0.055 V, Hill_gating = 2 1, conductance = 6.5 1.0E-12 S
   in M
49. ER_leak_flux_KVH: Ca_C [C] <=> Ca_Ca_store [Ca_store]
   rate = - (r_KVH * vL * (1.0 - (Ca_C / Ca_Ca_store)) * r_KVH)
   with vL = 0.006 uM.um.s-1
   in ERM
50. RyR_Palk: Ca_C [C] <=> Ca_Ca_store [Ca_store]
   rate = - (r_Palk * Palk_kRyR * PRyR * (Ca_Ca_store - Ca_C))
   with Palk_kRyR = 0.01 um.s-1, PRyR = (winf * (1.0 + ((Ca_C ^ 3.0) / (Kb ^ 3.0))) / (1.0 + ((Ka ^ 4.0) / (Ca_C ^ 4.0)) + ((Ca_C ^ 3.0) / (Kb ^ 3.0)))) 1, Ka = 0.372 uM, Kb = 0.636 uM, winf = ((1.0 + ((Ka ^ 4.0) / (Ca_C ^ 4.0)) + ((Ca_C ^ 3.0) / (Kb ^ 3.0))) / (1.0 + (1.0 / Kc) + ((Ka ^ 4.0) / (Ca_C ^ 4.0)) + ((Ca_C ^ 3.0) / (Kb ^ 3.0)))) 1, Kc = 0.0057 1
   in ERM
51. IP3R_Palk: Ca_C [C] <=> Ca_Ca_store [Ca_store]
   modifier: Palk_O4 [C]
   rate = - (r_Palk * Palk_kIP3R * Palk_O4 * removeuM * (Ca_Ca_store - Ca_C))
   with Palk_kIP3R = 0.04 um.s-1
   in ERM

Parameters
KfL1 = (KrL1 / KL1) uM-1.s-1; KrL1 = 5.55556 s-1; KfG1 = (0.1 * KfG2) um2.molecules-1.s-1; KfG2 = 0.0026666 um2.molecules-1.s-1; KrG2 = 0.68 s-1; KfL2 = KfL1 uM-1.s-1; KrL2 = (KL2 * KfL2) s-1; allRL = (RL_M + RLG_GDP_M + RLGbeta_M) molecules.um-2; KrG1 = (KfG1 * KG1) s-1; alpha = 100 1; KL1 = 2 uM; KL2 = (KL1 / alpha) uM
KG1 = (KG2 * alpha) molecules.um-2; KG2 = (KrG2 / KfG2) molecules.um-2; allRGbeta = (RG_GDP_M + RLG_GDP_M + RLGbeta_M + RGbeta_M) molecules.um-2; allGabg = (G_GDP_M + RG_GDP_M + RLG_GDP_M) molecules.um-2; allGaPLC = (GaGTP_PLC_M + GaGDP_PLC_M) molecules.um-2; allPIP2M = (PIP2_M + KCNQ_PIP2_M + PH_YFP_PIP2_M + boundPIP2_M) molecules.um-2; allPH_cytoplasm = (PH_YFP_C + IP3_PH_YFP_C) uM; speed_PH_PIP2 = 1 uM-1.s-1; KD_PH_PIP2 = 2 uM; speed_PH_IP3 = 10 uM-1.s-1; KD_PH_IP3 = 0.1 uM; K_plc = 0.3 um2.molecules-1.s-1
PLC_basal = 0 s-1; start = 100 s; end = 120 s; foldPIP2 = 3 1; KD_act_Ca_IP3R = 0.2 uM; KD_IP3_IP3R = 0.1 uM; IP3R = pow((h * IP3_C * Ca_C / (IP3_C + KD_IP3_IP3R) / (Ca_C + KD_act_Ca_IP3R)),3.0) 1; KD_DAG_C1 = 0.2 uM; speed_DAG_C1 = 10 uM-1.s-1; activePKC = (DAG_M * PIP2_M / ((DAG_M + (1000.0 * KD_DAG_C1)) * (PIP2_M + (1000.0 * KD_PH_PIP2)))) 1; h = (noninactiveIP3R / (noninactiveIP3R + inactiveIP3R)) 1; stim_4k = (stim_4k_max / (1.0 + exp( - (277.77777777777777 * ( - 0.0175 + OxoMforKinases))))) s-1
stim_4k_max = 0.0023647 s-1; stim_5K_max = 0.1819 s-1; stim_5k = (stim_5K_max / (1.0 + exp( - (277.77777777777777 * ( - 0.0175 + OxoMforKinases))))) s-1; tau_stim_onset = 1 s; tau_stim_recovery = 5 s; k5k_base = 0.0181 s-1; OxoMforKinases = 0 uM; all_IP3 = (IP3_C + IP3_LibraVIII_C + IP3_PH_YFP_C) uM; r_FDH = 1 1; r_Palk = 0 1; perms2pers = 1000 s-1; uM2nM = 1000 uM-1
removeuM = 1 uM-1; KD_OSBP_PI4P = 0.2 uM; speed_OSBP_PI4P = 10 uM-1.s-1; speed_Tubby_PIP2 = 1 uM-1.s-1; KD_Tubby_PIP2 = 1.5 uM; r_KVH = 1

This is KruseVivasTraynorKaplanHille_PI-metabolism_SCG_2015 (Virtual Cell model, repository virtualcell/vcdb).



cloned from 'KruseVivasTraynorKaplanHille_PI-metabolism_SCG_2015' owned by user mkruse
cloned from 'FalkenburgerDicksonHille2013_original' owned by user hillelab
cloned from 'FDH2011' owned by user bfalken
model published as Falkenburger, Jensen, Hille, Journal of General Physiology, Feb. 2010. 
Application of Oxo-M is from t=100-130 s.
Activation of VSP is from t =100-102 s.